UDP-alpha-D-kanosamine:neamine 1-alpha-D-kanosaminyltransferase
KEGG reaction R10425

Equation:
UDP-kanosamine + Neamine <=> UDP + Kanamycin B

Compounds:
- UDP (C00015, C9H14N2O12P2)
- Kanamycin B (C00825, C18H37N5O10)
- Neamine (C01441, C12H26N4O6)
- UDP-kanosamine (C12211, C15H25N3O16P2)

Substrate-product pairs:
- UDP / UDP-kanosamine (RC00005)
- Kanamycin B / Neamine (RC00049)

Pathways:
- Neomycin, kanamycin and gentamicin biosynthesis (map00524)
- Biosynthesis of secondary metabolites (map01110)

Enzymes:
- 2'-deamino-2'-hydroxyneamine 1-alpha-D-kanosaminyltransferase (EC 2.4.1.301)

Orthologs:
- 2'-deamino-2'-hydroxyneamine 1-alpha-D-kanosaminyltransferase (kanE, kanM2, K20573)

Cross-references:
- RHEA: 35786
